SBML model, repository matthiaskoenig/sbmlutils: FigS5A.ode

XPP model
This model was converted from XPP ode format to SBML using sbmlutils-0.1.5a6.
# XPP scripts for supplementary Figure S5A of # Maex R, Grinevich VP, Grinevich V, Budygin E, Bencherif M, Gutkin B (2014) # Understanding the role a7 nicotinic receptors play in dopamine efflux # in nucleus accumbens. ACS Chemical Neuroscience 5, 1032-1040. # # Here I want to implement the facilitation of the receptor # at very low (partial) agonist concentration, as described # by Smulders et al. (2005) and Prickaerts et al. (2012).
# The graph plots the fraction of open a7 channels across time.
# Naming conventions # # V_ = membrane voltage of (neuron or neuron population) # R_ = release of (transmitter) # C_ = concentration of (transmitter) # I_ = membrane current of (channel or receptor) # P_ = presynatic membrane current of (receptor) # tau_ = time-constant of # tmin_ = minimum value of time-constant of # tmax_ = maximum value of time-constant of # inf_ = steady-state value of # act_ = level of activation of (receptor) # des_ = level of desensitisation of (receptor) # w_ = weight of # EC50_ = halfmax concentration of steady-state response # Ktau_ = halfmax concentration of time-constant # stim_ = stimulation by
# glu = glutamate or glu-ergic neuron (population) # dop = dopamine or dopamine-ergic neuron (population) # gab = gaba or gaba-ergic neuron (population) # ach = acetylcholine # nic = nicotine # a7 = alpha7-type nicACh receptor # a4b2 = alpha4-beta2-type nicACh receptor # bas = basal #
# Units # time seconds # concentration micromolar
# Transfer functions (input-output) # sigmoid f(x) = 1/(1 + exp(-x)) # halfwave rectification hwr(x) = heav(x) * x # clipped at 0 and 1 clip(x) = (1 + (x-1) * (heav (1-x))) * heav(x) # Hill equation # Hill(x,K,n) = 1 / (1 + (K/x)^n) Hill(x,K,n) = x^n / (x^n + K^n) # competitive Hill compHill(x,y,z,wx,wy,wz,Kx,Ky,Kz,n) = \ (wx * x^n/(x^n + Kx^n * (1 + (y/Ky)^n + (z/Kz)^n))) + \ (wy * y^n/(y^n + Ky^n * (1 + (x/Kx)^n + (z/Kz)^n))) + \ (wz * z^n/(z^n + Kz^n * (1 + (x/Kx)^n + (y/Ky)^n))) # steady-state Hill function with cross-terms representing the effect of # the simultaneous binding of two different compounds, for instance ACh and EVP Hillcross(x,y,z,wx,wy,wz,Kx,Ky,Kz,n,fxy,fyz,fxz) = \ ((wx * (x/Kx)^n) + \ (wy * (y/Ky)^n) + \ (wz * (z/Kz)^n) + \ (fxy * (x/Kx) * (y/Ky)) + \ (fxz * (x/Kx) * (z/Kz)) + \ (fyz * (y/Kz) * (z/Kz))) / (1 + (z/Kz)^n + (x/Kx)^n + (y/Ky)^n + \ 2 * (z/Kz) + 2 * (x/Kx) + 2 * (y/Ky) + \ 2 * (x/Kx) * (y/Ky) + \ 2 * (x/Kx) * (z/Kz) + \ 2 * (y/Ky) * (z/Kz) ) # rectangular pulse rect_pulse(t,from,to,amp) = amp * (heav (t-from) - heav (t-to))
# THE MODEL
# We now have two neuron populations sharing inputs from # glu neurons (mostly a7-driven) and through a4b2 receptors. # The parameter coefficients r and s specify the balance # between these inputs.
par s=0.8,r=0.8
# the dynamics of the dopaminergic neuron population V_dop
V_dop' = (-V_dop - I_gab + hwr (I_basDop + s*I_glu + r*I_b2)) / tau_Vdop
par tau_Vdop=0.02,I_basDop=0.1 aux aux_hwr=hwr (I_basDop + s*I_glu + r*I_b2)
# the dynamics of the gaba-ergic neuron population V_gab
V_gab' = (-V_gab + hwr ((1-s)*I_glu + (1-r)*I_b2)) / tau_Vgab
par tau_Vgab=0.02
# the (stationary) glutamatergic input I_glu to dopamine (and GABA)neurons
I_glu = w_glu * clip (V_glu + P_glu)
par w_glu=1,V_glu=0.1
# the (varying) gaba-ergic input I_gab to dopamine neurons
I_gab = w_gab * clip (V_gab + I_basGab) aux auxI_gab=I_gab
par w_gab=1.5 par I_basGab=-0.05 aux auxI_gab=I_gab
# the presynaptic facilitation of glu input to dopamine (and GABA) neurons
P_glu = P_a7
# the dynamics of presynaptic a7 receptors (same single variable for # glu inputs to dopamine cells in VTA and medium spiny neurons in striatum)
P_a7 = act_a7 * (1 - des_a7)
aux auxP_a7=P_a7 aux auxact_a7=act_a7 aux auxsen_a7=1-des_a7
# /* activation of alpha7 */
act_a7' = (- act_a7 + inf_actA7) / tau_actA7
inf_actA7 = Hillcross(C_ach + C_chol, C_nic, C_agA7, \ 1.0, w_actNicA7, w_actAgA7, \ EC50_A7ach, EC50_A7nic, EC50_A7ag, Hill_actA7, \ 0, 0, crossactA7) par crossactA7=0.3
aux ainf_actA7=inf_actA7
par EC50_A7=80 par EC50_A7ach=68 par EC50_A7nic=13 par Hill_actA7=1.73 par EC50_A7ag=0.03 par w_actNicA7=0.8 par w_actAgA7=0 par tau_actA7=0.005
# /* desensitisation of alpha7 */
des_a7' = (- des_a7 + inf_desA7) / tau_desA7
inf_desA7 = compHill( 0, C_nic, C_agA7, \ 1, 1, 0, \ 1, IC50_A7nic, IC50_A7ag, Hill_desA7)
par crosssenA7=0
aux ainf_desA7=inf_desA7
par IC50_A7ach=1.3 par IC50_A7nic=1.3 par IC50_A7ag=0.002 par Hill_desA7=2
tau_desA7 = tmin_desA7 + \ tmax_desA7 * (1 - inf_desA7) aux aux_tdA7=tau_desA7
par tmin_desA7=0.05 par tmax_desA7=120
# the dynamics of somatic a4b2 receptors on the soma/dendrite of dopamine neurons
I_b2 = act_b2 * (1 - des_b2)
aux auxI_b2=I_b2 aux auxact_b2=act_b2 aux auxsen_b2=1-des_b2
# /* activation of alpha4beta2 */
act_b2' = (- act_b2 + inf_actB2) / tau_actB2
inf_actB2 = compHill(C_ach, C_nic, C_agB2, \ 1, w_actNicB2, w_actAgB2, \ EC50_B2ach, EC50_B2nic, EC50_B2ag, Hill_actB2)
par EC50_actB2=30 par EC50_B2ach=30 par EC50_B2ag=30 par EC50_B2nic=0.23 par Hill_actB2=1.05 par w_actNicB2=2 par w_actAgB2=1 par tau_actB2=0.005
# /* desensitisation */
des_b2' = (- des_b2 + inf_desB2) / tau_desB2
inf_desB2 = Hill (C_nic + C_agB2, EC50_desB2, Hill_desB2)
tau_desB2 = tmin_desB2 + \ tmax_desB2 * Hill (Ktau_desB2, C_nic + C_agB2, Htau_desB2) aux aux_tdB2=tau_desB2
par EC50_desB2=0.061 par Hill_desB2=0.5 par tmin_desB2=0.5 par tmax_desB2=600 par Ktau_desB2=0.11 par Htau_desB2=3
# the dynamics of dopamine release AND RE-UPTAKE
R_dop' = (C_basDop * (1 + (V_dop-ss_Vdop) / ss_Vdop) - R_dop) / tau_Rdop - R_dop * Vmax_Rdop / (R_dop + EC50_Rdop)
par tau_Rdop=0.2,P_a7bas=0.01 # the assumed basal DA production, denotated C_basDop, in the absence of re-uptake par C_basDop=0.1 # the following values are from Chen and Budygin 2007 par Vmax_Rdop=1.3 par EC50_Rdop=0.2
# the physiological (ach) and pharmacological (nic) stimuli
# /* acetylcoline HERE I USE CHOLINE BECAUSE THIS SELECTIVELY ACTIVATES THE A7s */
C_ach' = (-C_ach + stim_ach) / 1
stim_chol = bas_chol + rect_pulse (t, 1, 10, dose_chol) + rect_pulse (t, 31, 35, dose_chol) \ + rect_pulse (t, 61, 65, dose_chol) \ + rect_pulse (t, 91, 95, dose_chol) \ + rect_pulse (t, 121, 125, dose_chol) \ + rect_pulse (t, 151, 155, dose_chol) \ + rect_pulse (t, 181, 185, dose_chol) \ + rect_pulse (t, 211, 215, dose_chol) \ + rect_pulse (t, 241, 245, dose_chol) \ + rect_pulse (t, 271, 275, dose_chol) \ + rect_pulse (t, 301, 305, dose_chol) \ + rect_pulse (t, 331, 335, dose_chol) \ + rect_pulse (t, 361, 365, dose_chol) \ + rect_pulse (t, 391, 395, dose_chol) \ + rect_pulse (t, 421, 425, dose_chol) \ + rect_pulse (t, 481, 485, dose_chol) \ + rect_pulse (t, 541, 545, dose_chol) \ + rect_pulse (t, 571, 575, dose_chol) \ + rect_pulse (t, 601, 605, dose_chol) \ + rect_pulse (t, 631, 635, dose_chol)
C_chol' = (-C_chol + stim_chol) / 1
par bas_ach=0 par bas_chol=0 par dose_ach=0 par stim_ach=0
# FOR THE UPPER PLOT PULSES OF 1 microM ARE APPLIED par dose_chol=1 # FOR THE LOWER PLOT PULSES OF 60 microM ARE APPLIED # par dose_chol=60
# /* nicotine */ stim_nic = bas_nic + rect_pulse (t, 66, 67, dose_Nic)
par dose_Nic=0
# we now simulate an alpha function as a second-order ode # the alpha-function is area normalized # to calculate its peak, take amplitude and divide by 10*e
C_nic_nic' = (-C_nic_nic + stim_nic)/tau1_nic C_nic' = (-C_nic + C_nic_nic)/tau2_nic
par tau1_nic=10,tau2_nic=10,bas_nic=0
# /* alpha7 agonist */ stim_a7 = rect_pulse (t, 170, 510, dose_Aga7)
par dose_Aga7=0.003
C_agA7A7' = (-C_agA7A7 + stim_a7) / tau1_agA7 C_agA7' = (-C_agA7 + C_agA7A7) / tau2_agA7
par tau1_agA7=10,tau2_agA7=10
# /* alpha4 beta2 agonist */ stim_b2 = rect_pulse (t, 60, 61, 0) C_agB2' = (-C_agB2 + stim_b2) / tau_agB2
par tau_agB2=10
# /* calculating the steady-states (in reverse order) */ ss_Ib2 = compHill( bas_ach, 0, 0, \ 1, w_actNicB2, w_actAgB2, \ EC50_B2ach, EC50_B2nic, EC50_B2ag, Hill_actB2) ss_Pa7 = compHill( bas_ach + bas_chol, 0, 0, \ 1, w_actNicA7, w_actAgA7, \ EC50_A7ach, EC50_A7nic, EC50_A7ag, Hill_actA7) ss_Pglu = ss_Pa7 ss_Iglu = w_glu * clip (V_glu + ss_Pglu) ss_Vgab = hwr ((1-s)*ss_Iglu + (1-r)*ss_Ib2) ss_Igab = w_gab * clip (ss_Vgab + I_basGab) ss_Vdop = - ss_Igab + hwr (I_basDop + s*ss_Iglu + r*ss_Ib2) # aux auxss_Vdop=ss_Vdop
# the initial conditions act_a7(0)=0 des_a7(0)=0 act_b2(0)=0 des_b2(0)=0 V_dop(0)=0 V_gab(0)=0 C_nic(0)=bas_nic C_nic_nic(0)=bas_nic
# the numerical parameters @ MAXSTOR=500000 @ BOUNDS=1e+8 @ DT=0.005 @ TOTAL=700 @ xlo=0 @ xhi=700 @ ylo=0 @ yhi=0.001 @ METHOD=rk @ NJP=200 @ YP=auxP_a7
done
This file has been produced by sbmlutils.
Copyright © 2017 Matthias Koenig
Redistribution and use of any part of this model, with or without modification, are permitted provided that the following conditions are met:
Redistributions of this SBML file must retain the above copyright notice, this list of conditions and the following disclaimer.
Redistributions in a d


Rules and equations
- d(v_dop)/dt = (-v_dop - i_gab + hwr(i_basdop + s * i_glu + r * i_b2)) / tau_vdop
- d(v_gab)/dt = (-v_gab + hwr((1 - s) * i_glu + (1 - r) * i_b2)) / tau_vgab
- d(act_a7)/dt = (-act_a7 + inf_acta7) / tau_acta7
- d(des_a7)/dt = (-des_a7 + inf_desa7) / tau_desa7
- d(act_b2)/dt = (-act_b2 + inf_actb2) / tau_actb2
- d(des_b2)/dt = (-des_b2 + inf_desb2) / tau_desb2
- d(r_dop)/dt = (c_basdop * (1 + (v_dop - ss_vdop) / ss_vdop) - r_dop) / tau_rdop - r_dop * vmax_rdop / (r_dop + ec50_rdop)
- d(c_ach)/dt = (-c_ach + stim_ach) / 1
- d(c_chol)/dt = (-c_chol + stim_chol) / 1
- d(c_nic_nic)/dt = (-c_nic_nic + stim_nic) / tau1_nic
- d(c_nic)/dt = (-c_nic + c_nic_nic) / tau2_nic
- d(c_aga7a7)/dt = (-c_aga7a7 + stim_a7) / tau1_aga7
- d(c_aga7)/dt = (-c_aga7 + c_aga7a7) / tau2_aga7
- d(c_agb2)/dt = (-c_agb2 + stim_b2) / tau_agb2
- aux_hwr = hwr(i_basdop + s * i_glu + r * i_b2)
- i_glu = w_glu * clip(v_glu + p_glu)
- i_gab = w_gab * clip(v_gab + i_basgab)
- auxi_gab = i_gab
- p_glu = p_a7
- p_a7 = act_a7 * (1 - des_a7)
- auxp_a7 = p_a7
- auxact_a7 = act_a7
- auxsen_a7 = 1 - des_a7
- inf_acta7 = hillcross(c_ach + c_chol, c_nic, c_aga7, 1, w_actnica7, w_actaga7, ec50_a7ach, ec50_a7nic, ec50_a7ag, hill_acta7, 0, 0, crossacta7)
- ainf_acta7 = inf_acta7
- inf_desa7 = comphill(0, c_nic, c_aga7, 1, 1, 0, 1, ic50_a7nic, ic50_a7ag, hill_desa7)
- ainf_desa7 = inf_desa7
- tau_desa7 = tmin_desa7 + tmax_desa7 * (1 - inf_desa7)
- aux_tda7 = tau_desa7
- i_b2 = act_b2 * (1 - des_b2)
- auxi_b2 = i_b2
- auxact_b2 = act_b2
- auxsen_b2 = 1 - des_b2
- inf_actb2 = comphill(c_ach, c_nic, c_agb2, 1, w_actnicb2, w_actagb2, ec50_b2ach, ec50_b2nic, ec50_b2ag, hill_actb2)
- inf_desb2 = hill(c_nic + c_agb2, ec50_desb2, hill_desb2)
- tau_desb2 = tmin_desb2 + tmax_desb2 * hill(ktau_desb2, c_nic + c_agb2, htau_desb2)
- aux_tdb2 = tau_desb2
- stim_chol = bas_chol + rect_pulse(t, 1, 10, dose_chol) + rect_pulse(t, 31, 35, dose_chol) + rect_pulse(t, 61, 65, dose_chol) + rect_pulse(t, 91, 95, dose_chol) + rect_pulse(t, 121, 125, dose_chol) + rect_pulse(t, 151, 155, dose_chol) + rect_pulse(t, 181, 185, dose_chol) + rect_pulse(t, 211, 215, dose_chol) + rect_pulse(t, 241, 245, dose_chol) + rect_pulse(t, 271, 275, dose_chol) + rect_pulse(t, 301, 305, dose_chol) + rect_pulse(t, 331, 335, dose_chol) + rect_pulse(t, 361, 365, dose_chol) + rect_pulse(t, 391, 395, dose_chol) + rect_pulse(t, 421, 425, dose_chol) + rect_pulse(t, 481, 485, dose_chol) + rect_pulse(t, 541, 545, dose_chol) + rect_pulse(t, 571, 575, dose_chol) + rect_pulse(t, 601, 605, dose_chol) + rect_pulse(t, 631, 635, dose_chol)
- stim_nic = bas_nic + rect_pulse(t, 66, 67, dose_nic)
- stim_a7 = rect_pulse(t, 170, 510, dose_aga7)
- stim_b2 = rect_pulse(t, 60, 61, 0)
- ss_ib2 = comphill(bas_ach, 0, 0, 1, w_actnicb2, w_actagb2, ec50_b2ach, ec50_b2nic, ec50_b2ag, hill_actb2)
- ss_pa7 = comphill(bas_ach + bas_chol, 0, 0, 1, w_actnica7, w_actaga7, ec50_a7ach, ec50_a7nic, ec50_a7ag, hill_acta7)
- ss_pglu = ss_pa7
- ss_iglu = w_glu * clip(v_glu + ss_pglu)
- ss_vgab = hwr((1 - s) * ss_iglu + (1 - r) * ss_ib2)
- ss_igab = w_gab * clip(ss_vgab + i_basgab)
- ss_vdop = -ss_igab + hwr(i_basdop + s * ss_iglu + r * ss_ib2)
- t = time

Functions
- max(x, y) = {x if x > y; otherwise y}
- min(x, y) = {x if x < y; otherwise y}
- heav(x) = {0 if x < 0; 0.5 if x = 0; 1 if x > 0}
- mod(x, y) = {x - y * ceiling(x / y) if x < 0 xor y < 0; otherwise x - y * floor(x / y)}
- f(x) = 1 / (1 + exp(-x))
- hwr(x) = heav(x) * x
- clip(x) = (1 + (x - 1) * heav(1 - x)) * heav(x)
- hill(x, k, n) = x^n / (x^n + k^n)
- comphill(x, y, z, wx, wy, wz, kx, ky, kz, n) = wx * x^n / (x^n + kx^n * (1 + (y / ky)^n + (z / kz)^n)) + wy * y^n / (y^n + ky^n * (1 + (x / kx)^n + (z / kz)^n)) + wz * z^n / (z^n + kz^n * (1 + (x / kx)^n + (y / ky)^n))
- hillcross(x, y, z, wx, wy, wz, kx, ky, kz, n, fxy, fyz, fxz) = (wx * (x / kx)^n + wy * (y / ky)^n + wz * (z / kz)^n + fxy * x / kx * y / ky + fxz * x / kx * z / kz + fyz * y / kz * z / kz) / (1 + (z / kz)^n + (x / kx)^n + (y / ky)^n + 2 * z / kz + 2 * x / kx + 2 * y / ky + 2 * x / kx * y / ky + 2 * x / kx * z / kz + 2 * y / ky * z / kz)
- rect_pulse(t, from, to, amp) = amp * (heav(t - from) - heav(t - to))

Parameters
s = 0.8; r = 0.8; tau_vdop = 0.02; i_basdop = 0.1; tau_vgab = 0.02; w_glu = 1; v_glu = 0.1; w_gab = 1.5; i_basgab = -0.05; crossacta7 = 0.3; ec50_a7 = 80; ec50_a7ach = 68
ec50_a7nic = 13; hill_acta7 = 1.73; ec50_a7ag = 0.03; w_actnica7 = 0.8; w_actaga7 = 0; tau_acta7 = 0.005; crosssena7 = 0; ic50_a7ach = 1.3; ic50_a7nic = 1.3; ic50_a7ag = 0.002; hill_desa7 = 2; tmin_desa7 = 0.05
tmax_desa7 = 120; ec50_actb2 = 30; ec50_b2ach = 30; ec50_b2ag = 30; ec50_b2nic = 0.23; hill_actb2 = 1.05; w_actnicb2 = 2; w_actagb2 = 1; tau_actb2 = 0.005; ec50_desb2 = 0.061; hill_desb2 = 0.5; tmin_desb2 = 0.5
tmax_desb2 = 600; ktau_desb2 = 0.11; htau_desb2 = 3; tau_rdop = 0.2; p_a7bas = 0.01; c_basdop = 0.1; vmax_rdop = 1.3; ec50_rdop = 0.2; bas_ach = 0; bas_chol = 0; dose_ach = 0; stim_ach = 0
dose_chol = 1; dose_nic = 0; tau1_nic = 10; tau2_nic = 10; bas_nic = 0; dose_aga7 = 0.003; tau1_aga7 = 10; tau2_aga7 = 10; tau_agb2 = 10; act_a7 = 0; des_a7 = 0; act_b2 = 0
des_b2 = 0; v_dop = 0; v_gab = 0; c_nic = 0; c_nic_nic = 0; r_dop = 0; c_ach = 0; c_chol = 0; c_aga7a7 = 0; c_aga7 = 0; c_agb2 = 0

Initial assignments
- c_nic = bas_nic
- c_nic_nic = bas_nic